Ndufb7 (MGI:MGI:1914166)
GO-CAM causal activity model. Organism: Mus musculus.

Annotated activities:
- Ndufb7 has no recorded molecular function [no data found: GO_REF:0000015]
Other statements:
- Ndufb7 (located in mitochondrial inner membrane) [high throughput direct assay: PMID 12865426]
- Ndufb7 (located in mitochondrion (part of brain)) [high throughput direct assay: PMID 14651853]
- Ndufb7 (located in mitochondrion (part of heart)) [high throughput direct assay: PMID 14651853]
- Ndufb7 (located in mitochondrion (part of liver)) [high throughput direct assay: PMID 14651853]
- Ndufb7 (located in mitochondrion (part of metanephros)) [high throughput direct assay: PMID 14651853]
- Ndufb7 (located in mitochondrion) [high throughput direct assay: PMID 18614015]